A biotransformation pathway from the EAWAG-BBD package
Parathion (O,O-diethyl-O-p-nitrophenyl phosphorothioate) is an organophosphate compound and is one of the most toxic insecticides registered with the U.S. Environmental Protection Agency (EPA). On agricultural crops it was used widely as a broad spectrum insecticide, acaricide, fumigant and nematocide. In 1991 parathion became a Restricted Use Pesticide (RUP). Parathion is well tolerated by crops, does not easily leach through soil and may be degraded by soil microorganisms within weeks. Degradation of parathion by sunlight or liver enzymes results in the active compound paraoxon which interferes with the nervous system through cholinesterase inhibition. Extreme toxicity combined with the ease of exposure has resulted in numerous human and non-pest species deaths. The immediate aerobic metabolic breakdown product of parathion, PNP or p-nitrophenol, was listed as a priority pollutant in 1979 by the US EPA. The main aerobic pathway involves initial hydrolysis of parathion to para-nitrophenol and diethylthiophosphoric acid (middle branch). The oxidation of parathion to paraoxon was observed, but was a minor contribution (right branch). It was not determined whether this reaction was enzyme-mediated or not; it is shown here as being enzyme-mediated, based on the known enzymic oxidation of diethtylthiophosphoric acid to diethylphosphoric acid, though since the reactions are not well-characterized, both reactions cannot be balanced. Under anerobic conditions, parathion was reduced to aminoparathion, which is hydrolyzed to p-aminophenol and diethylthiophosphoric acid (left branch) ([http://www.ncbi.nlm.nih.gov/pubmed/8005|Munnecke & Hsieh, 1976]).

Pathway: Parathion (an/aerobic) (enviPath, EAWAG-BBD).